Organism: Homo sapiens

Regulation collected from pathway and interaction resources:
1. CDK4 (Cyclin-dependent kinase 4) acts on [this gene product] [HINT, HPRD, HuRI, IntAct, PhosphoPoint, SPIKE; PMID 15558030, 32296183, 17145710]
2. Signalling regulators without a cited paper, each activates [this gene product]: BTK [Wang]
3. AR (Androgen receptor) regulates transcription of [this gene product] [HTRIdb; PMID 20610535]
4. STAT1 (Signal transducer and activator of transcription 1-alpha/beta) induces transcription of [this gene product] [DoRothEA-A, ORegAnno, PAZAR, DoRothEA confidence A; PMID 22951020]
5. Binding partners, no direction known: HTT [IntAct, Lit-BM-17; PMID 17500595, 23275563, 32814053]; INTS13 [HPRD, SPIKE; PMID 16189514, 17145710]; KRTAP4-12 [HPRD, SPIKE; PMID 16189514, 16713569]; MAGEA11 [HPRD, SPIKE; PMID 16189514]; MTUS2 [HPRD, SPIKE; PMID 16189514]; TRIM37 [HPRD, SPIKE; PMID 16189514, 16713569]; TRIP13 [HPRD, SPIKE; PMID 16189514]; VAV1 [HPRD, Lit-BM-17, SPIKE; PMID 15558030, 17145710]

Intercellular roles and location: intracellular

Target: ZNF655
Identifier: Q8N720
Protein name: Zinc finger protein 655